CD74: pathway-derived functional interactions
Reactome functional interaction network. Organism: Homo sapiens.

CD74 is acted on by [catalysis, same complex, shared input] DNM2.
CD74 is acted on by [catalysis] CTSD, CTSF, CTSL, CTSS, CTSV, LCK, LGMN.
CD74 is acted on by [expression control] BCL11A, BCL3, MEF2A, MEF2C, NFKB1, POU2F2, RXRA, SPI1, TAF1, TBP.
CD74 is functionally linked, without direction, to [same complex, shared input] AP1B1, AP1G1, AP1M1, AP1M2, AP1S1, AP1S2, AP1S3, AP2A1, AP2A2, AP2B1, AP2M1, AP2S1, ARF1, CANX, CD247, CD3D, CD3E, CD3G, CLTA, CLTC, HLA-DPA1, HLA-DPB1, HLA-DQA1, HLA-DQA2, HLA-DQB1, HLA-DQB2, HLA-DRA, HLA-DRB1, HLA-DRB3, HLA-DRB4, HLA-DRB5, MIF, SAR1B, SEC13, SEC23A, SEC24A, SEC24B, SEC24C, SEC24D, SEC31A, SH3GL2.
CD74 is functionally linked, without direction, to [shared input] HLA-DMA, HLA-DMB, HLA-DOA, HLA-DOB, ZAP70.